pinensins biosynthetic gene cluster from Chitinophaga pinensis DSM 2588 (MIBiG BGC0001392)

Organism: Chitinophaga pinensis DSM 2588 (NCBI taxon 485918)
Biosynthetic class: ribosomal, RiPP
Locus: CP001699.1, positions 6791760-6813685
Annotation: completeness unknown, quality questionable.

Compounds
pinensins: bioactivity: antibacterial, antifungal

Genes, in cluster order
Cpin_5317 (ACU62748.1; 290 aa, - strand): transcriptional regulator, AraC family
Cpin_5318 (ACU62749.1; 402 aa, + strand): drug resistance transporter, Bcr/CflA subfamily. predicted role: transport
Cpin_5319 (ACU62750.1; 277 aa, + strand): hypothetical protein
Cpin_5320 (ACU62751.1; 132 aa, + strand): hypothetical protein
Cpin_5321 (ACU62752.1; 234 aa, + strand): ABC transporter related. predicted role: transport
Cpin_5322 (ACU62753.1; 476 aa, + strand): hypothetical protein
Cpin_5323 (ACU62754.1; 482 aa, + strand): hypothetical protein
Cpin_5324 (ACU62755.1; 710 aa, + strand): TonB-dependent siderophore receptor. predicted role: transport
Cpin_5325 (ACU62756.1; 62 aa, + strand): hypothetical protein
Cpin_5326 (ACU62757.1; 614 aa, - strand): Lanthionine synthetase C family protein. predicted role: biosynthetic; domains LANC_like
Cpin_5327 (ACU62758.1; 278 aa, - strand): hypothetical protein. predicted role: biosynthetic; domains Lant_dehydr_C
Cpin_5328 (ACU62759.1; 851 aa, - strand): Lantibiotic dehydratase domain protein. predicted role: biosynthetic; domains Lant_dehydr_N
Cpin_5329 (ACU62760.1; 735 aa, - strand): ABC transporter related. predicted role: transport; domains Peptidase_C39
Cpin_5330 (ACU62761.1; 429 aa, - strand): outer membrane efflux protein. predicted role: transport
Cpin_5331 (ACU62762.1; 525 aa, - strand): drug resistance transporter, EmrB/QacA subfamily. predicted role: transport
Cpin_5332 (ACU62763.1; 347 aa, - strand): secretion protein HlyD family protein. predicted role: transport
Cpin_5333 (ACU62764.1; 154 aa, + strand): transcriptional regulator, MarR family

References: PMID 21304681